Scgb3a2: innate immunity interactions
Curated in InnateDB. Organism: Mus musculus.

- NKX2-1 physically associates with Scgb3a2 promoter (physical association; Scgb3a2 DNA). electrophoretic mobility supershift assay, epithelial cell, lung adenocarcinoma cell line, PMID 11682631